Protein: TRPV1 (transient receptor potential cation channel subfamily V member 1)
Organism: Homo sapiens
Source: PhosphoSitePlus regulatory sites
Protein type: Channel, cation; Membrane protein, integral; Membrane protein, multi-pass; Receptor, misc.
UniProt: Q8NER1

Modified sites with a known effect (4):
- Y200 phosphorylation: ASYTDSYyKGQTALH | domain Ank_2 | function: receptor desensitization, altered; intracellular localization | PMID 16319926
- S502 phosphorylation: YFLQRRPsMKTLFVD | domain Ion_trans | function: receptor desensitization, altered; intracellular localization | PMID 18701070; 31563651
- T705 phosphorylation: WKLQRAItILDTEKS | function: activity, induced | note: TRPV1 internalization, sensitivity to capsaicin, heat sensitivity | PMID 24920628
- S801 phosphorylation: VPLLREAsARDRQSA | function: receptor desensitization, altered | PMID 18701070
